Organism: Homo sapiens

Regulation collected from pathway and interaction resources:
- LRRN2 (Leucine-rich repeat neuronal protein 2) acts on [this gene product] [Cellinker; PMID 32589946]
- AR (Androgen receptor) regulates transcription of [this gene product] [HTRIdb; PMID 20610535]
- FOXP3 (Forkhead box protein P3) regulates transcription of [this gene product] [HTRIdb; PMID 20554955]
- Binding partners, no direction known: MAGEA11 [HPRD, IntAct, SPIKE; PMID 16189514, 32296183, 17145710]

Intercellular roles and location: adhesion, cell adhesion, cell surface, extracellular, intracellular, plasma membrane, plasma membrane transmembrane, receptor, transmembrane, transmembrane predicted

Target: TMEM123
Identifier: Q8N131
Protein name: Porimin